23S rRNA (uracil(747)-C(5))-methyltransferase
Rhea reaction RHEA:42628

Enzyme classification: EC 2.1.1.189, 23S rRNA (uracil(747)-C(5))-methyltransferase
Equation: uridine(747) in 23S rRNA + S-adenosyl-L-methionine = 5-methyluridine(747) in 23S rRNA + S-adenosyl-L-homocysteine + H(+)
Participants:
- uridine(747) in 23S rRNA: GENERIC:10154; reactive part UMP residue (CHEBI:65315, position 747)
- S-adenosyl-L-methionine [S-adenosyl-L-methionine zwitterion]: CHEBI:59789; formula C15H23N6O5S, charge 1; SMILES C[S+](CC[C@H]([NH3+])C(=O)[O-])C[C@H]1O[C@@H](n2cnc3c(N)ncnc32)[C@H](O)[C@@H]1O
- 5-methyluridine(747) in 23S rRNA: GENERIC:10155; reactive part 5-methyluridine 5'-phosphate residue (CHEBI:74447, position 747)
- S-adenosyl-L-homocysteine [S-adenosyl-L-homocysteine zwitterion]: CHEBI:57856; formula C14H20N6O5S, charge 0; SMILES Nc1ncnc2c1ncn2[C@@H]1O[C@H](CSCC[C@H]([NH3+])C(=O)[O-])[C@@H](O)[C@H]1O
- H(+) [hydron]: CHEBI:15378; formula H, charge 1; SMILES [H+]
Reaction SMILES (left to right): *O[C@H]1[C@@H](O)[C@H](N2C=CC(=O)NC2=O)O[C@@H]1COP(*)(=O)[O-].C[S+](CC[C@H]([NH3+])C(=O)[O-])C[C@H]1O[C@@H](N2C=NC3=C2N=CN=C3N)[C@H](O)[C@@H]1O>>*O[C@H]1[C@@H](O)[C@H](N2C=C(C)C(=O)NC2=O)O[C@@H]1COP(*)(=O)[O-].NC1=NC=NC2=C1N=CN2[C@@H]1O[C@H](CSCC[C@H]([NH3+])C(=O)[O-])[C@@H](O)[C@H]1O.[H+]
Status: approved, chemically balanced.
Cross-references: EcoCyc RXN-11600; MetaCyc RXN-11600
Specific form of: a uridine in RNA + S-adenosyl-L-methionine = a 5-methyluridine in RNA + S-adenosyl-L-homocysteine + H(+) (RHEA:69867)

Enzymes curated in Swiss-Prot (100 proteins, 100 organisms):
- Bacillus subtilis (strain 168): rlmCD, 23S rRNA (uracil-C(5))-methyltransferase RlmCD (O31503; experimental; PMID:21824914)
- Escherichia coli (strain K12): rlmC, 23S rRNA (uracil(747)-C(5))-methyltransferase RlmC (P75817; experimental; PMID:12907714)
- Pyrococcus abyssi (strain GE5 / Orsay): PYRAB11450, 23S rRNA (uracil(747)-C(5))-methyltransferase (Q9UZK1; experimental; PMID:21051506)
- Actinobacillus pleuropneumoniae serotype 3 (strain JL03): rlmC, 23S rRNA (uracil(747)-C(5))-methyltransferase RlmC (B0BQ52; by sequence model)
- Actinobacillus pleuropneumoniae serotype 5b (strain L20): rlmC, 23S rRNA (uracil(747)-C(5))-methyltransferase RlmC (A3N1B8; by sequence model)
- Actinobacillus pleuropneumoniae serotype 7 (strain AP76): rlmC, 23S rRNA (uracil(747)-C(5))-methyltransferase RlmC (B3GXZ9; by sequence model)
- Actinobacillus succinogenes (strain ATCC 55618 / DSM 22257 / CCUG 43843 / 130Z): rlmC, 23S rRNA (uracil(747)-C(5))-methyltransferase RlmC (A6VKU5; by sequence model)
- Citrobacter koseri (strain ATCC BAA-895 / CDC 4225-83 / SGSC4696): rlmC, 23S rRNA (uracil(747)-C(5))-methyltransferase RlmC (A8AIQ7; by sequence model)
- Cronobacter sakazakii (strain ATCC BAA-894) (Enterobacter sakazakii): rlmC, 23S rRNA (uracil(747)-C(5))-methyltransferase RlmC (A7MF48; by sequence model)
- Edwardsiella ictaluri (strain 93-146): rlmC, 23S rRNA (uracil(747)-C(5))-methyltransferase RlmC (C5BED3; by sequence model)
- Enterobacter sp. (strain 638): rlmC, 23S rRNA (uracil(747)-C(5))-methyltransferase RlmC (A4W8M4; by sequence model)
- Escherichia coli (strain 55989 / EAEC): rlmC, 23S rRNA (uracil(747)-C(5))-methyltransferase RlmC (B7LD52; by sequence model)
- Escherichia coli (strain ATCC 8739 / DSM 1576 / NBRC 3972 / NCIMB 8545 / WDCM 00012 / Crooks): rlmC, 23S rRNA (uracil(747)-C(5))-methyltransferase RlmC (B1IWR3; by sequence model)
- Escherichia coli (strain K12 / DH10B): rlmC, 23S rRNA (uracil(747)-C(5))-methyltransferase RlmC (B1X800; by sequence model)
- Escherichia coli (strain K12 / MC4100 / BW2952): rlmC, 23S rRNA (uracil(747)-C(5))-methyltransferase RlmC (C4ZY31; by sequence model)
- Escherichia coli (strain SE11): rlmC, 23S rRNA (uracil(747)-C(5))-methyltransferase RlmC (B6I8H9; by sequence model)
- Escherichia coli (strain SMS-3-5 / SECEC): rlmC, 23S rRNA (uracil(747)-C(5))-methyltransferase RlmC (B1LN12; by sequence model)
- Escherichia coli (strain UTI89 / UPEC): rlmC, 23S rRNA (uracil(747)-C(5))-methyltransferase RlmC (Q1RE66; by sequence model)
- Escherichia coli O127:H6 (strain E2348/69 / EPEC): rlmC, 23S rRNA (uracil(747)-C(5))-methyltransferase RlmC (B7UMV1; by sequence model)
- Escherichia coli O139:H28 (strain E24377A / ETEC): rlmC, 23S rRNA (uracil(747)-C(5))-methyltransferase RlmC (A7ZJS7; by sequence model)
- Escherichia coli O157:H7: rlmC, 23S rRNA (uracil(747)-C(5))-methyltransferase RlmC (Q8X6Q5; by sequence model)
- Escherichia coli O157:H7 (strain EC4115 / EHEC): rlmC, 23S rRNA (uracil(747)-C(5))-methyltransferase RlmC (B5YSF1; by sequence model)
- Escherichia coli O17:K52:H18 (strain UMN026 / ExPEC): rlmC, 23S rRNA (uracil(747)-C(5))-methyltransferase RlmC (B7NAK5; by sequence model)
- Escherichia coli O1:K1 / APEC: rlmC, 23S rRNA (uracil(747)-C(5))-methyltransferase RlmC (A1A998; by sequence model)
- Escherichia coli O45:K1 (strain S88 / ExPEC): rlmC, 23S rRNA (uracil(747)-C(5))-methyltransferase RlmC (B7MHG3; by sequence model)
- Escherichia coli O6:H1 (strain CFT073 / ATCC 700928 / UPEC): rlmC, 23S rRNA (uracil(747)-C(5))-methyltransferase RlmC (Q8FJE7; by sequence model)
- Escherichia coli O6:K15:H31 (strain 536 / UPEC): rlmC, 23S rRNA (uracil(747)-C(5))-methyltransferase RlmC (Q0TJI9; by sequence model)
- Escherichia coli O7:K1 (strain IAI39 / ExPEC): rlmC, 23S rRNA (uracil(747)-C(5))-methyltransferase RlmC (B7NPF5; by sequence model)
- Escherichia coli O8 (strain IAI1): rlmC, 23S rRNA (uracil(747)-C(5))-methyltransferase RlmC (B7M7D4; by sequence model)
- Escherichia coli O81 (strain ED1a): rlmC, 23S rRNA (uracil(747)-C(5))-methyltransferase RlmC (B7MQW3; by sequence model)
- Escherichia coli O9:H4 (strain HS): rlmC, 23S rRNA (uracil(747)-C(5))-methyltransferase RlmC (A7ZYG2; by sequence model)
- Escherichia fergusonii (strain ATCC 35469 / DSM 13698 / CCUG 18766 / IAM 14443 / JCM 21226 / LMG 7866 / NBRC 102419 / NCTC 12128 / CDC 0568-73): rlmC, 23S rRNA (uracil(747)-C(5))-methyltransferase RlmC (B7LN23; by sequence model)
- Glaesserella parasuis serovar 5 (strain SH0165) (Haemophilus parasuis): rlmC, 23S rRNA (uracil(747)-C(5))-methyltransferase RlmC (B8F5M9; by sequence model)
- Haemophilus ducreyi (strain 35000HP / ATCC 700724): rlmC, Putative 23S rRNA (uracil(747)-C(5))-methyltransferase RlmC (Q7VNM5)
- Haemophilus influenzae (strain 86-028NP): rlmC, 23S rRNA (uracil(747)-C(5))-methyltransferase RlmC (Q4QLU9; by sequence model)
- Haemophilus influenzae (strain ATCC 51907 / DSM 11121 / KW20 / Rd): rlmC, 23S rRNA (uracil(747)-C(5))-methyltransferase RlmC (P44083; by sequence model)
- Haemophilus influenzae (strain PittEE): rlmC, 23S rRNA (uracil(747)-C(5))-methyltransferase RlmC (A5UDB0; by sequence model)
- Haemophilus influenzae (strain PittGG): rlmC, 23S rRNA (uracil(747)-C(5))-methyltransferase RlmC (A5UI99; by sequence model)
- Halothiobacillus neapolitanus (strain ATCC 23641 / DSM 15147 / CIP 104769 / NCIMB 8539 / c2) (Thiobacillus neapolitanus): rlmC, 23S rRNA (uracil(747)-C(5))-methyltransferase RlmC (D0L1G3; by sequence model)
- Mannheimia succiniciproducens (strain KCTC 0769BP / MBEL55E): rlmC, 23S rRNA (uracil(747)-C(5))-methyltransferase RlmC (Q65VK8; by sequence model)
- Pasteurella multocida (strain Pm70): rlmC, 23S rRNA (uracil(747)-C(5))-methyltransferase RlmC (Q9CPH1; by sequence model)
- Pectobacterium atrosepticum (strain SCRI 1043 / ATCC BAA-672) (Erwinia carotovora subsp. atroseptica): rlmC, 23S rRNA (uracil(747)-C(5))-methyltransferase RlmC (Q6D3S2; by sequence model)
- Pectobacterium carotovorum subsp. carotovorum (strain PC1): rlmC, 23S rRNA (uracil(747)-C(5))-methyltransferase RlmC (C6DEQ3; by sequence model)
- Photorhabdus laumondii subsp. laumondii (strain DSM 15139 / CIP 105565 / TT01) (Photorhabdus luminescens subsp. laumondii): rlmC, 23S rRNA (uracil(747)-C(5))-methyltransferase RlmC (Q7N6G6; by sequence model)
- Proteus mirabilis (strain HI4320): rlmC, 23S rRNA (uracil(747)-C(5))-methyltransferase RlmC (B4ET17; by sequence model)
- Pyrococcus furiosus (strain ATCC 43587 / DSM 3638 / JCM 8422 / Vc1): PF0827, 23S rRNA (uracil(747)-C(5))-methyltransferase (Q8U2K7)
- Pyrococcus horikoshii (strain ATCC 700860 / DSM 12428 / JCM 9974 / NBRC 100139 / OT-3): PH1259, 23S rRNA (uracil(747)-C(5))-methyltransferase (O58994)
- Salmonella agona (strain SL483): rlmC, 23S rRNA (uracil(747)-C(5))-methyltransferase RlmC (B5F101; by sequence model)
- Salmonella arizonae (strain ATCC BAA-731 / CDC346-86 / RSK2980): rlmC, 23S rRNA (uracil(747)-C(5))-methyltransferase RlmC (A9MIM3; by sequence model)
- Salmonella choleraesuis (strain SC-B67): rlmC, 23S rRNA (uracil(747)-C(5))-methyltransferase RlmC (Q57R80; by sequence model)
- Salmonella dublin (strain CT_02021853): rlmC, 23S rRNA (uracil(747)-C(5))-methyltransferase RlmC (B5FPZ6; by sequence model)
- Salmonella enteritidis PT4 (strain P125109): rlmC, 23S rRNA (uracil(747)-C(5))-methyltransferase RlmC (B5QYK4; by sequence model)
- Salmonella newport (strain SL254): rlmC, 23S rRNA (uracil(747)-C(5))-methyltransferase RlmC (B4T0E3; by sequence model)
- Salmonella paratyphi A (strain AKU_12601): rlmC, 23S rRNA (uracil(747)-C(5))-methyltransferase RlmC (B5BBV5; by sequence model)
- Salmonella paratyphi A (strain ATCC 9150 / SARB42): rlmC, 23S rRNA (uracil(747)-C(5))-methyltransferase RlmC (Q5PGN2; by sequence model)
- Salmonella paratyphi B (strain ATCC BAA-1250 / SPB7): rlmC, 23S rRNA (uracil(747)-C(5))-methyltransferase RlmC (A9N824; by sequence model)
- Salmonella paratyphi C (strain RKS4594): rlmC, 23S rRNA (uracil(747)-C(5))-methyltransferase RlmC (C0PXN9; by sequence model)
- Salmonella schwarzengrund (strain CVM19633): rlmC, 23S rRNA (uracil(747)-C(5))-methyltransferase RlmC (B4TRN5; by sequence model)
- Salmonella typhi: rlmC, 23S rRNA (uracil(747)-C(5))-methyltransferase RlmC (Q8Z841; by sequence model)
- Salmonella typhimurium (strain LT2 / SGSC1412 / ATCC 700720): rlmC, 23S rRNA (uracil(747)-C(5))-methyltransferase RlmC (Q8ZQJ5; by sequence model)
- Serratia proteamaculans (strain 568): rlmC, 23S rRNA (uracil(747)-C(5))-methyltransferase RlmC (A8GCB4; by sequence model)
- Shewanella amazonensis (strain ATCC BAA-1098 / SB2B): rlmC, 23S rRNA (uracil(747)-C(5))-methyltransferase RlmC (A1S382; by sequence model)
- Shewanella baltica (strain OS155 / ATCC BAA-1091): rlmC, 23S rRNA (uracil(747)-C(5))-methyltransferase RlmC (A3D0Y0; by sequence model)
- Shewanella baltica (strain OS185): rlmC, 23S rRNA (uracil(747)-C(5))-methyltransferase RlmC (A6WS34; by sequence model)
- Shewanella baltica (strain OS195): rlmC, 23S rRNA (uracil(747)-C(5))-methyltransferase RlmC (A9L1I5; by sequence model)
- Shewanella baltica (strain OS223): rlmC, 23S rRNA (uracil(747)-C(5))-methyltransferase RlmC (B8E5Q5; by sequence model)
- Shewanella frigidimarina (strain NCIMB 400): rlmC, 23S rRNA (uracil(747)-C(5))-methyltransferase RlmC (Q087X5; by sequence model)
- Shewanella halifaxensis (strain HAW-EB4): rlmC, 23S rRNA (uracil(747)-C(5))-methyltransferase RlmC (B0TUZ2; by sequence model)
- Shewanella loihica (strain ATCC BAA-1088 / PV-4): rlmC, 23S rRNA (uracil(747)-C(5))-methyltransferase RlmC (A3QB25; by sequence model)
- Shewanella oneidensis (strain ATCC 700550 / JCM 31522 / CIP 106686 / LMG 19005 / NCIMB 14063 / MR-1): rlmC, 23S rRNA (uracil(747)-C(5))-methyltransferase RlmC (Q8EI67; by sequence model)
- Shewanella pealeana (strain ATCC 700345 / ANG-SQ1): rlmC, 23S rRNA (uracil(747)-C(5))-methyltransferase RlmC (A8H8Q9; by sequence model)
- Shewanella putrefaciens (strain CN-32 / ATCC BAA-453): rlmC, 23S rRNA (uracil(747)-C(5))-methyltransferase RlmC (A4Y9Y4; by sequence model)
- Shewanella sp. (strain ANA-3): rlmC, 23S rRNA (uracil(747)-C(5))-methyltransferase RlmC (A0L0G4; by sequence model)
- Shewanella sp. (strain MR-4): rlmC, 23S rRNA (uracil(747)-C(5))-methyltransferase RlmC (Q0HM20; by sequence model)
- Shewanella sp. (strain MR-7): rlmC, 23S rRNA (uracil(747)-C(5))-methyltransferase RlmC (Q0HRR5; by sequence model)
- Shewanella sp. (strain W3-18-1): rlmC, 23S rRNA (uracil(747)-C(5))-methyltransferase RlmC (A1RGE6; by sequence model)
- Shigella boydii serotype 18 (strain CDC 3083-94 / BS512): rlmC, 23S rRNA (uracil(747)-C(5))-methyltransferase RlmC (B2TUM0; by sequence model)
- Shigella boydii serotype 4 (strain Sb227): rlmC, 23S rRNA (uracil(747)-C(5))-methyltransferase RlmC (Q323P2; by sequence model)
- Shigella dysenteriae serotype 1 (strain Sd197): rlmC, 23S rRNA (uracil(747)-C(5))-methyltransferase RlmC (Q32ID7; by sequence model)
- Shigella flexneri: rlmC, 23S rRNA (uracil(747)-C(5))-methyltransferase RlmC (Q83S14; by sequence model)
- Shigella flexneri serotype 5b (strain 8401): rlmC, 23S rRNA (uracil(747)-C(5))-methyltransferase RlmC (Q0T8K2; by sequence model)
- Shigella sonnei (strain Ss046): rlmC, 23S rRNA (uracil(747)-C(5))-methyltransferase RlmC (Q3Z3S5; by sequence model)
- Vibrio cholerae serotype O1 (strain ATCC 39315 / El Tor Inaba N16961): rlmC, 23S rRNA (uracil(747)-C(5))-methyltransferase RlmC (Q9KL20; by sequence model)
- Vibrio cholerae serotype O1 (strain ATCC 39541 / Classical Ogawa 395 / O395): rlmC, 23S rRNA (uracil(747)-C(5))-methyltransferase RlmC (A5F0U5; by sequence model)
- Vibrio cholerae serotype O1 (strain M66-2): rlmC, 23S rRNA (uracil(747)-C(5))-methyltransferase RlmC (C3LWJ3; by sequence model)
- Vibrio vulnificus (strain CMCP6): rlmC, 23S rRNA (uracil(747)-C(5))-methyltransferase RlmC (Q8D4B4; by sequence model)
- Vibrio vulnificus (strain YJ016): rlmC, 23S rRNA (uracil(747)-C(5))-methyltransferase RlmC (Q7MFU0; by sequence model)
- Xenorhabdus bovienii (strain SS-2004) (Xenorhabdus nematophila subsp. bovienii): rlmC, 23S rRNA (uracil(747)-C(5))-methyltransferase RlmC (D3UZL8; by sequence model)
- Xenorhabdus nematophila (strain ATCC 19061 / DSM 3370 / CCUG 14189 / LMG 1036 / NCIMB 9965 / AN6): rlmC, 23S rRNA (uracil(747)-C(5))-methyltransferase RlmC (D3VBF7; by sequence model)
- Yersinia enterocolitica serotype O:8 / biotype 1B (strain NCTC 13174 / 8081): rlmC, 23S rRNA (uracil(747)-C(5))-methyltransferase RlmC (A1JM74; by sequence model)
- Yersinia pestis: rlmC, 23S rRNA (uracil(747)-C(5))-methyltransferase RlmC (Q8ZGG1; by sequence model)
- Yersinia pestis (strain D106004): rlmC, 23S rRNA (uracil(747)-C(5))-methyltransferase RlmC (D0JIM5; by sequence model)
- Yersinia pestis (strain Pestoides F): rlmC, 23S rRNA (uracil(747)-C(5))-methyltransferase RlmC (A4TN73; by sequence model)
- Yersinia pestis bv. Antiqua (strain Angola): rlmC, 23S rRNA (uracil(747)-C(5))-methyltransferase RlmC (A9R4V6; by sequence model)
- Yersinia pestis bv. Antiqua (strain Antiqua): rlmC, 23S rRNA (uracil(747)-C(5))-methyltransferase RlmC (Q1CAC8; by sequence model)
- Yersinia pestis bv. Antiqua (strain Nepal516): rlmC, 23S rRNA (uracil(747)-C(5))-methyltransferase RlmC (Q1CGA8; by sequence model)
- Yersinia pseudotuberculosis serotype I (strain IP32953): rlmC, 23S rRNA (uracil(747)-C(5))-methyltransferase RlmC (Q66CN7; by sequence model)
- Yersinia pseudotuberculosis serotype IB (strain PB1/+): rlmC, 23S rRNA (uracil(747)-C(5))-methyltransferase RlmC (B2K9X0; by sequence model)
- Yersinia pseudotuberculosis serotype O:1b (strain IP 31758): rlmC, 23S rRNA (uracil(747)-C(5))-methyltransferase RlmC (A7FK27; by sequence model)
- Yersinia pseudotuberculosis serotype O:3 (strain YPIII): rlmC, 23S rRNA (uracil(747)-C(5))-methyltransferase RlmC (B1JRJ4; by sequence model)

Literature: PMID:12907714
